Possible Homo sapiens genes, matched automatically to the figure's text: GPR162, PLOD1, PLOD2, LHX2, IGBP1, B3GNT2, NEUROD1, TUBB4B, GRPR, ICAM1

Caption: Model of allosteric communication within the regulatory tandem GAF domains. The GAFab structural model for the cGMP- and Pγ-bound state () is shown with the major structural elements undergoing ligand-dependent conformational changes in the GAFa (red labels) and GAFb (orange labels). Pγ subunits are indicated by thick yellow and orange lines, while the catalytic domains are represented as light blue ovals based on the overall domain arrangement of rod PDE6 holoenzyme. Arrows indicate the proposed interactions that convey allosteric changes upon cGMP and/or Pγ binding, and gray spheres represent the sites of disease-causing mutations in human cone PDE6. See for details.
Paper: Structural Analysis of the Regulatory GAF Domains of cGMP Phosphodiesterase Elucidates the Allosteric Communication Pathway. Richa Gupta, et al. J Mol Biol. ;432(21):5765-5783. PMC7572642, F8
Pathway figure: Structural Analysis of the Regulatory GAF Domains of cGMP Phosphodiesterase Elucidates the Allosteric Communication Pathway
